Caption: Summary diagram showing Nf1-Ras signaling and the downstream MAPK and mTOR signaling pathways. The signaling pathways implicated in behavioral and metabolic signaling are highlighted. Molecules that were tested with double RNAi in both assays are shown (Pi3K is included as an upstream signaling molecule in the mTOR pathway but was not tested)
Paper: Metabolic and behavioral effects of neurofibromin result from differential recruitment of MAPK and mTOR signaling. Valentina Botero, et al. bioRxiv. 2025 Jul 30;22(3). PMC12324403, F8
Pathway figure: Summary diagram showing Nf1-Ras signaling and the downstream MAPK and mTOR signaling pathways
